MNXR122111: 2-step phytoene desaturase (ambiguous)

Reaction: all-trans-neurosporene (MNXM1370532) + a reduced two electron carrier (MNXM36) = all-trans-zeta-carotene (MNXM726184) + Acceptor (MNXM8975)
Not balanced or not checked.
Compounds:
- all-trans-neurosporene (MNXM1370532; chebi:16833), C40H58, charge 0, SMILES CC(C)=CCC/C(C)=C/C=C/C(C)=C/C=C/C(C)=C/C=C/C=C(C)/C=C/C=C(\C)CC/C=C(\C)CCC=C(C)C
- a reduced two electron carrier (MNXM36; metacycM:Donor-H2), H4*, charge 0, SMILES [H][*]([H])([H])[H]
- all-trans-zeta-carotene (MNXM726184; chebi:28068), C40H60, charge 0, SMILES CC(C)=CCC/C(C)=C/CC/C(C)=C/C=C/C(C)=C/C=C/C=C(C)/C=C/C=C(\C)CC/C=C(\C)CCC=C(C)C
- Acceptor (MNXM8975; keggC:C00028)
EC numbers: 1.3.99.-

The same reaction in each source database:
- MetaCyc RXN-8022 (2-step phytoene desaturase (ambiguous); CrtI (ambiguous); Crtlb; all-trans-zeta-carotene:acceptor oxidoreductase; phytoene desaturase (ambiguous); two-step phytoene desaturase (ambiguous)): all-trans-zeta-carotene + an oxidized electron carrier => all-trans neurosporene + a reduced two electron carrier
- ModelSEED rxn24570 (Crtlb; 2-step phytoene desaturase (ambiguous); CrtI (ambiguous); RXN-8022.c; all-trans-zeta-carotene desaturase; all-trans-zeta-carotene:acceptor oxidoreductase; phytoene desaturase (ambiguous); two-step phytoene desaturase (ambiguous)): zeta-Carotene + Acceptor = Neurosporene + Donor-H2
